Possible Homo sapiens genes, matched automatically to the figure's text: GRB2, PDK1, NF1, TSC2, RHEB, MTOR

Caption: Neurofibromin regulation of the growth factor-controlled Ras/PI3K signaling pathway. PIP2: phosphatidylinositol-4,5-bisphosphate, PIP3: phosphatidylinositol 3,4,5 trisphosphate, PDK1: phosphoinositide-dependent kinase-1, PH: pleckstrin-homologous domain, TSC2: TSC complex subunit 2, RHEB: Ras homolog enriched in brain.
Paper: Neurofibromin Structure, Functions and Regulation. Mohammed Bergoug, et al. Cells. 2020 Nov;9(11):2365. PMC7692384, Figure 10
Pathway figure: Neurofibromin regulation of the growth factor-controlled Ras/PI3K signaling pathway
